Organism: Homo sapiens
Source: CORUM
Cell line: MCF-7L human breast cancer cells
Purification: anti bait coimmunoprecipitation
Reference: PMID 11672523

Subunits (2):
- SIRT1 (sirtuin 1): NAD-dependent protein deacetylase sirtuin-1
- TP53 (tumor protein p53): Cellular tumor antigen p53

Complex: SIRT1-TP53 complex
The authors analyzed that hSir2 directly binds the human p53 protein in vivo and specifically deacetylates the K382 residue of p53.
Synonyms: hSIR2-p53 complex
Functions: nucleus; regulation of DNA-templated transcription; protein acetylation; protein deacetylation; DNA damage response; regulation of RNA biosynthetic process
